Regulog: NrdR - Clostridia-1
Species: Clostridia-1
Database: RegPrecise 3
Biological process: Deoxyribonucleotide biosynthesis
Effector: Deoxyribonucleotides
Regulator family: NrdR
Regulator type: Transcription factor
Regulation mode: repressor
Genomes: Clostridium beijerincki NCIMB 8052 (3 genes); Clostridium perfringens ATCC 13124 (3 genes); Clostridium tetani E88 (3 genes); Clostridium acetobutylicum ATCC 824 (6 genes); Clostridium novyi NT (4 genes); Clostridium botulinum A str. ATCC 3502 (4 genes); Clostridium kluyveri DSM 555 (2 genes); Clostridium butyricum 5521 (5 genes)
Most common sites: ATGCTATATGTTGTGA, ATACGATATGTTGTAT, ATGCTACATGTTGTGA, ACACAATATGTAGTAG, ATACTATATATTGTGC, TTACTATATATTGTGG

Regulated gene orthologs, most conserved first:
- nrdD (Ribonucleotide reductase of class III (anaerobic), large subunit (EC 1.17.4.2)): 8 of 8 genomes (Cbei_0068, CPF_2830, CTC00257, CAC0480, NT01CX_1076, CBO0094, CKL_3757, CBY_2237)
- nrdA (Ribonucleotide reductase of class Ia (aerobic), alpha subunit (EC 1.17.4.1)): 6 of 8 genomes (Cbei_0194, CPF_2671, CAC3277, NT01CX_2366, CBO2814, CBY_2909)
- nrdB (Ribonucleotide reductase of class Ia (aerobic), beta subunit (EC 1.17.4.1)): 6 of 8 genomes (Cbei_0195, CPF_2670, CAC3276, NT01CX_2365, CBO2813, CBY_2911)
- nrdG (Ribonucleotide reductase of class III (anaerobic), activating protein (EC 1.97.1.4)): 6 of 8 genomes (CTC00258, CAC0481, NT01CX_1077, CBO0095, CKL_3756, CBY_2234)
- nrdJ (Ribonucleotide reductase of class II (coenzyme B12-dependent) (EC 1.17.4.1)): 2 of 8 genomes (CTC00574, CAC1047)
- ligA2 (DNA ligase (EC 6.5.1.2)): 1 of 8 genomes (CAC1195)
